Oxidative phosphorylation in Synechocystis sp. (strain ATCC 27184 / PCC 6803 / Kazusa)

Class: Energy metabolism

Member: Cytochrome c oxidase subunit 1, gene ctaD (slr1137), UniProt Q06473, EC 7.1.1.9
  4 Fe(II)-[cytochrome c] + O2 + 8 H(+)(in) = 4 Fe(III)-[cytochrome c] + 2 H2O + 4 H(+)(out) [RHEA:11436]
  Cofactors: Cu(2+), heme
  Location: Cell membrane; Multi-pass membrane protein
  Function: Cytochrome c oxidase is the component of the respiratory chain that catalyzes the reduction of oxygen to water. Subunits 1-3 form the functional core of the enzyme complex. CO I is the catalytic subunit of the enzyme. Electrons originating in cytochrome c are transferred via the copper A center of subunit 2 and heme A of subunit 1 to the bimetallic center formed by heme A3 and copper B.
